MECOM: innate immunity interactions
Curated in InnateDB. Organism: Homo sapiens.

HDAC1 interacts with MECOM (physical association). affinity chromatography technology, PMID 11552981; affinity chromatography technology, PMID 11568182; anti bait coimmunoprecipitation, epithelial cell, ovary adenocarcinoma cell line, PMID 23858473
MECOM interacts with CSNK2A1 (physical association). anti bait coimmunoprecipitation, epithelial cell, ovary adenocarcinoma cell line, PMID 23858473
MECOM interacts with CSNK2B (physical association). anti bait coimmunoprecipitation, epithelial cell, ovary adenocarcinoma cell line, PMID 23858473
MECOM interacts with EHMT2 (physical association). affinity chromatography technology, PMID 18619962; anti bait coimmunoprecipitation, epithelial cell, ovary adenocarcinoma cell line, PMID 23858473
MECOM interacts with HDAC2 (physical association). anti bait coimmunoprecipitation, epithelial cell, ovary adenocarcinoma cell line, PMID 23858473
MECOM interacts with HNRNPF (physical association). anti bait coimmunoprecipitation, epithelial cell, ovary adenocarcinoma cell line, PMID 23858473
MECOM interacts with HNRNPU (physical association). anti bait coimmunoprecipitation, epithelial cell, ovary adenocarcinoma cell line, PMID 23858473
MECOM interacts with KAT2A (physical association). anti bait coimmunoprecipitation, epithelial cell, ovary adenocarcinoma cell line, PMID 23858473
MECOM interacts with LMNA (physical association). anti bait coimmunoprecipitation, epithelial cell, ovary adenocarcinoma cell line, PMID 23858473
MECOM interacts with MRE11A (physical association). anti bait coimmunoprecipitation, epithelial cell, ovary adenocarcinoma cell line, PMID 23858473
MECOM interacts with MSH2 (physical association). anti bait coimmunoprecipitation, epithelial cell, ovary adenocarcinoma cell line, PMID 23858473
MECOM interacts with MSH3 (physical association). anti bait coimmunoprecipitation, epithelial cell, ovary adenocarcinoma cell line, PMID 23858473
MECOM interacts with PARP1 (physical association). anti bait coimmunoprecipitation, epithelial cell, ovary adenocarcinoma cell line, PMID 23858473
MECOM interacts with PPP1CA (physical association). anti bait coimmunoprecipitation, epithelial cell, ovary adenocarcinoma cell line, PMID 23858473
MECOM interacts with PRKDC (physical association). anti bait coimmunoprecipitation, epithelial cell, ovary adenocarcinoma cell line, PMID 23858473
MECOM interacts with RAD50 (physical association). anti bait coimmunoprecipitation, epithelial cell, ovary adenocarcinoma cell line, PMID 23858473
MECOM interacts with RBBP4 (physical association). anti bait coimmunoprecipitation, epithelial cell, ovary adenocarcinoma cell line, PMID 23858473
MECOM interacts with RPS19 (physical association). anti bait coimmunoprecipitation, epithelial cell, ovary adenocarcinoma cell line, PMID 23858473
MECOM interacts with RUVBL2 (physical association). anti bait coimmunoprecipitation, epithelial cell, ovary adenocarcinoma cell line, PMID 23858473
MECOM interacts with SMAD3 (physical association). affinity chromatography technology, PMID 15849193; affinity chromatography technology, PMID 9665135; anti bait coimmunoprecipitation, epithelial cell, ovary adenocarcinoma cell line, PMID 23858473
MECOM interacts with SMARCA4 (physical association). anti bait coimmunoprecipitation, epithelial cell, ovary adenocarcinoma cell line, PMID 23858473
MECOM interacts with SMARCA5 (physical association). anti bait coimmunoprecipitation, epithelial cell, ovary adenocarcinoma cell line, PMID 23858473
MECOM interacts with SMARCC2 (physical association). anti bait coimmunoprecipitation, epithelial cell, ovary adenocarcinoma cell line, PMID 23858473
MECOM interacts with SMARCE1 (physical association). anti bait coimmunoprecipitation, epithelial cell, ovary adenocarcinoma cell line, PMID 23858473
MECOM interacts with SMC1A (physical association). anti bait coimmunoprecipitation, epithelial cell, ovary adenocarcinoma cell line, PMID 23858473
MECOM interacts with SMC2 (physical association). anti bait coimmunoprecipitation, epithelial cell, ovary adenocarcinoma cell line, PMID 23858473
MECOM interacts with SMC3 (physical association). anti bait coimmunoprecipitation, epithelial cell, ovary adenocarcinoma cell line, PMID 23858473
MECOM interacts with TP53BP1 (physical association). anti bait coimmunoprecipitation, lymphocyte, chronic myeloid leukemia cell line, PMID 23858473
MECOM interacts with XRCC5 (physical association). anti bait coimmunoprecipitation, epithelial cell, ovary adenocarcinoma cell line, PMID 23858473
MECOM interacts with XRCC6 (physical association). anti bait coimmunoprecipitation, epithelial cell, ovary adenocarcinoma cell line, PMID 23858473